Organism: Homo sapiens
Category: Metabolic

Compounds and other labels in the diagram:
Clorazepate

Pathway: Clorazepate Drug Metabolism Pathway (PW146999)